A compound

Properties:
* Formula: C22H42O3
* Exact mass: 354.3134
* Mol weight: 354.57

Reactions:
* 22-Hydroxydocosanoate <=> this compound (R09456, EC 1.1.-.-)
* this compound <=> Docosanedioate (R09459, EC 1.2.-.-)

Pathways:
* Cutin, suberine and wax biosynthesis (map00073)

The compound described above: 22-Oxodocosanoate
KEGG compound C19624

Cross-references:
* PubChem: 135626112
* ChEBI: 76318
